Organism: Pseudomonadaceae
Source: RegPrecise 3
Regulator type: Transcription factor
Regulation mode: repressor
Genomes: Azotobacter vinelandii AvOP (1 genes); Pseudomonas putida KT2440 (13 genes); Pseudomonas aeruginosa PAO1 (13 genes); Pseudomonas fluorescens Pf-5 (12 genes); Pseudomonas syringae pv. tomato str. DC3000 (11 genes); Pseudomonas stutzeri A1501 (10 genes); Pseudomonas entomophila L48 (13 genes); Pseudomonas mendocina ymp (11 genes)
Most common sites: ATACAAACGTTTGTTTGAAT, ATTCAAACAAACGTTTGTAT, AATCAAACGGGCGTATGAAT, GCTGAAACGTATGTTTCAAA, CTTCAAACGGTAGTTTGAAT, TTTCAAACAAGTGTTTGTCA

Regulated gene orthologs, most conserved first:
- rpoS (RNA polymerase sigma factor RpoS): 8 of 8 genomes (Avin_38680, PP1623, PA3622, PFL_1207, PSPTO1565, PST_1572, PSEEN4189, Pmen_3020)
- fadB (Enoyl-CoA hydratase (EC 4.2.1.17)): 7 of 8 genomes (PP2136, PA3014, PFL_1940, PSPTO3517, PST_1726, PSEEN3728, Pmen_1580)
- fadA (3-ketoacyl-CoA thiolase (EC 2.3.1.16)): 7 of 8 genomes (PP2137, PA3013, PFL_1941, PSPTO3516, PST_1727, PSEEN3727, Pmen_1581)
- acdH1 (probable acyl-CoA dehydrogenase): 7 of 8 genomes (PP0368, PA0506, PFL_5687, PSPTO0500, PST_3860, PSEEN5115, Pmen_4081)
- psrA (Predicted transcriptional regulator for fatty acid degradation PsrA, TetR family): 7 of 8 genomes (PP2144, PA3006, PFL_1950, PSPTO3508, PST_1735, PSEEN3720, Pmen_1588)
- scp (Sterol-binding domain protein): 7 of 8 genomes (PP3924, PA1830, PFL_3669, PSPTO2725, PST_2242, PSEEN2269, Pmen_2532)
- etfB (Electron transfer flavoprotein, beta subunit): 7 of 8 genomes (PP4202, PA2952, PFL_1819, PSPTO2185, PST_2605, PSEEN3658, Pmen_2707)
- etfA (Electron transfer flavoprotein, alpha subunit): 7 of 8 genomes (PP4201, PA2951, PFL_1820, PSPTO2186, PST_2604, PSEEN3657, Pmen_2706)
- etfD (Electron transfer flavoprotein-ubiquinone oxidoreductase (EC 1.5.5.1)): 6 of 8 genomes (PP4203, PA2953, PFL_1818, PST_2607, PSEEN3660, Pmen_2708)
- algQ (Regulator of RNA polymerase sigma(70) subunit, Rsd/AlgQ): 6 of 8 genomes (PP0191, PA5255, PFL_5997, PSPTO0134, PSEEN0159, Pmen_0285)
- fadH (2,4-dienoyl-CoA reductase [NADPH] (EC 1.3.1.34)): 2 of 8 genomes (PP2008, PSEEN1703)
- acdH2 (Acyl-CoA dehydrogenase (EC 1.3.99.3)): 1 of 8 genomes (PA0507)
- acdH3 (Acyl-CoA dehydrogenase (EC 1.3.99.3)): 1 of 8 genomes (PA0508)

Regulog: PsrA - Pseudomonadaceae
Biological process: Fatty acid degradation
Effector: Oleate
Regulator family: TetR
